Organism: Homo sapiens

Regulation collected from pathway and interaction resources:
1. ATM (Serine-protein kinase ATM) activates [this gene product] [HPRD, PhosphoSite, REACH, SIGNOR, SPIKE, Sparser, iPTMnet; PMID 34181949, 19851285, 24493735, 24947324, 26421495, 29718323]
2. PRKDC (DNA-dependent protein kinase catalytic subunit) activates [this gene product] [HPRD, PhosphoSite, SIGNOR, Sparser, iPTMnet; PMID 19851285, 20009512, 24493735, 26421495, 29718323]
3. ATR (Serine/threonine-protein kinase ATR) activates [this gene product] [SPIKE; PMID 18077418, 20009512]
4. PRKDC+XRCC6 complex activates [this gene product] [SPIKE; PMID 19851285]
5. E2F4 (Transcription factor E2F4) regulates transcription of [this gene product] [HTRIdb, PAZAR, ReMap, DoRothEA confidence B; PMID 17531812]
6. FOXP3 (Forkhead box protein P3) regulates transcription of [this gene product] [HTRIdb; PMID 20554955]
7. hsa-miR-1-3p targets the mRNA of [this gene product] [miRecords; PMID 15685193]
8. Small molecules without a cited paper, each acts on [this gene product]: 259331, 60838, 667490 [CancerDrugsDB]
9. Phosphorylation at Ser81 by ATM [HPRD, PhosphoSite, REACH, SIGNOR, Sparser; PMID 19851285, 24493735, 24947324, 26421495, 29718323]; PRKDC [HPRD, PhosphoSite, SIGNOR, Sparser; PMID 19851285, 24493735, 26421495, 29718323]
10. Phosphorylation at Ser365 by ATM [PhosphoSite]
11. Phosphorylation at Ser563 by ATM [HPRD, PhosphoSite]
12. Binding partners, no direction known: LIG3 [BioGRID, HINT, HPRD, SPIKE; PMID 29523818, 15744309, 33961781, 35271311, 20009512]; [this gene product] [HINT, HPRD; PMID 11839309, 12470949, 12618186, 14761185, 15111055, 29295983, 31199869, 36051621, 37181631]; XRCC1 [BioGRID, HINT, IntAct, SPIKE; PMID 35705029, 19851285, 35271311]

Intercellular roles and location: intracellular

Target: TDP1
Identifier: Q9NUW8
Protein name: Tyrosyl-DNA phosphodiesterase 1